SynGO synapse annotation of Kif3a
Organism: Mus musculus
Type: Gene Ontology causal activity model
Rationale: The established heterotrimeric (KIF3A/KIF3B/KAP3) complex (KIF3 complex) is here shown to transport NR2 into dendritic spines (Fig. 7E). Figure 1: KIF3B binds to the NR2A complex and both interact with all KIF3 complex subunits as expected. Figure 2: KIF3B is essential for the postsynaptic localization of NR2A and NR2B in hippocampal neurons. Figure 3: KIF3B transports NR2A, but not NR2B. Figure 7: The expression of KIF3B, but not mutated KIF3B, restores spine morphology and NR2A surface expression.. Experimental description: Results: "Immunoblotting of crude extracts of the Kif3b+/- mouse brains ..."

Annotated activities:
1. activity of Kif3a [cell-based assay, confocal microscopy, direct assay, immunodetection assay, knockout: PMID 31746486]
   part of: anterograde dendritic transport of neurotransmitter receptor complex (occurs in glutamatergic synapse (part of hippocampal formation)) [PMID 31746486]

Gene products: Kif3a